Arabidopsis thaliana: enzymatic reactions outside pathways, EC 5.6

Source: AraCyc

Reactions:
- ATP + H2O + a protein => ADP + phosphate + H+ + Unfolded-Proteins (EC 5.6.1.5; 3.6.4.8-RXN)
   enzyme: proteasome ATPase, encoded by AT5G20000, AT4G36580, AT2G18330, AT5G16930, AT2G20140, AT5G58290, AT5G43010, AT5G19990, AT1G53750, AT1G45000, AT1G09100, AT3G05530, AT1G53780, AT4G29040
- a dynein-microtuble complex + ATP + H2O => a dynein-microtuble complex + ADP + phosphate + H+ (EC 5.6.1.2; 3.6.4.2-RXN)
   enzyme: dynein ATPase, encoded by AT1G67120, AT3G14670
- wound RNA + ATP + H2O => an unwound RNA + ADP + phosphate + H+ (EC 5.6.2.7; RXN-24178)
   enzyme: DEAD-box RNA helicase, encoded by AT2G07750, AT1G63250, AT2G37920
